Maralixibat Predicted Metabolism Pathway new (PW176087)

Organism: Homo sapiens
Category: Metabolic

Summary:
Metabolites of Maralixibat are predicted with biotransformer.

Proteins:
Cytochrome P450 3A4 (CYP3A4, P08684)

Compounds and other labels in the diagram:
Liver

References:
PMID 35536252